Target: ACTR2+ACTR3+ARPC1A+ARPC1B+ARPC2+ARPC3+ARPC4+ARPC5+ARPC5L
Organism: Homo sapiens
Identifier: complex of O15143_O15144_O15145_O15511_P59998_P61158_P61160_Q92747_Q9BPX5

Regulation collected from pathway and interaction resources:
CTTN (Src substrate cortactin) activates ACTR2+ACTR3+ARPC1A+ARPC1B+ARPC2+ARPC3+ARPC4+ARPC5+ARPC5L [KEGG-MEDICUS, SPIKE; PMID 12176742]
Signalling regulators without a cited paper, each activates ACTR2+ACTR3+ARPC1A+ARPC1B+ARPC2+ARPC3+ARPC4+ARPC5+ARPC5L: ABI1+BRK1+CYFIP1+NCKAP1+WASF1, ABI1+BRK1+CYFIP1+NCKAP1+WASF2, ABI1+BRK1+CYFIP1+NCKAP1+WASF3, ABI1+BRK1+CYFIP2+NCKAP1+WASF1, ABI1+BRK1+CYFIP2+NCKAP1+WASF2, ABI1+BRK1+CYFIP2+NCKAP1+WASF3, ABI1+WASF2, WASL, WASL+WIPF1, WASL+WIPF2, WASL+WIPF3 [KEGG-MEDICUS]

Intercellular roles and location: intracellular